Reactions recorded in BMDB (Bos taurus)

DG(16:1(9Z)/18:0/0:0) + Erucoyl-CoA => TG(16:1(9Z)/18:0/22:1(13Z)) + Coenzyme A; enzyme: diacylglycerol o-acyltransferase 1
DG(16:1(9Z)/18:0/0:0) + Clupanodonyl CoA => TG(16:1(9Z)/18:0/22:5(7Z,10Z,13Z,16Z,19Z))[iso6] + Coenzyme A; enzyme: diacylglycerol o-acyltransferase 1
DG(16:1(9Z)/18:1(11Z)/0:0) + Oleoyl-CoA => TG(16:1(9Z)/18:1(11Z)/18:1(9Z)) + Coenzyme A; enzyme: diacylglycerol o-acyltransferase 1
DG(16:1(9Z)/18:1(11Z)/0:0) + Gamma-linolenoyl-CoA => TG(16:1(9Z)/18:1(11Z)/18:3(6Z,9Z,12Z)) + Coenzyme A; enzyme: diacylglycerol o-acyltransferase 1
DG(16:1(9Z)/18:1(11Z)/0:0) + Gondoyl-CoA => TG(16:1(9Z)/18:1(11Z)/20:1(11Z)) + Coenzyme A; enzyme: diacylglycerol o-acyltransferase 1
DG(16:1(9Z)/18:1(11Z)/0:0) + 5Z,8Z,11Z,14Z-eicosatetraenonyl-CoA => TG(16:1(9Z)/18:1(11Z)/20:4(5Z,8Z,11Z,14Z)) + Coenzyme A; enzyme: diacylglycerol o-acyltransferase 1
DG(16:1(9Z)/18:1(11Z)/0:0) + Erucoyl-CoA => TG(16:1(9Z)/18:1(11Z)/22:1(13Z)) + Coenzyme A; enzyme: diacylglycerol o-acyltransferase 1
DG(16:1(9Z)/18:1(11Z)/0:0) + Clupanodonyl CoA => TG(16:1(9Z)/18:1(11Z)/22:5(7Z,10Z,13Z,16Z,19Z)) + Coenzyme A; enzyme: diacylglycerol o-acyltransferase 1
DG(16:1(9Z)/18:1(9Z)/0:0) + Oleoyl-CoA => TG(16:1(9Z)/18:1(9Z)/18:1(9Z)) + Coenzyme A; enzyme: diacylglycerol o-acyltransferase 1
DG(16:1(9Z)/18:1(9Z)/0:0) + Gamma-linolenoyl-CoA => TG(16:1(9Z)/18:1(9Z)/18:3(6Z,9Z,12Z))[iso6] + Coenzyme A; enzyme: diacylglycerol o-acyltransferase 1
DG(16:1(9Z)/18:1(9Z)/0:0) + Eicosanoyl-CoA => TG(16:1(9Z)/18:1(9Z)/20:0) + Coenzyme A; enzyme: diacylglycerol o-acyltransferase 1
DG(16:1(9Z)/18:1(9Z)/0:0) + Gondoyl-CoA => TG(16:1(9Z)/18:1(9Z)/20:1(11Z)) + Coenzyme A; enzyme: diacylglycerol o-acyltransferase 1
DG(16:1(9Z)/18:1(9Z)/0:0) + 5Z,8Z,11Z,14Z-eicosatetraenonyl-CoA => TG(16:1(9Z)/18:1(9Z)/20:4(5Z,8Z,11Z,14Z)) + Coenzyme A; enzyme: diacylglycerol o-acyltransferase 1
DG(16:1(9Z)/18:1(9Z)/0:0) + Erucoyl-CoA => TG(16:1(9Z)/18:1(9Z)/22:1(13Z)) + Coenzyme A; enzyme: diacylglycerol o-acyltransferase 1
DG(16:1(9Z)/18:1(9Z)/0:0) + Clupanodonyl CoA => TG(16:1(9Z)/18:1(9Z)/22:5(7Z,10Z,13Z,16Z,19Z)) + Coenzyme A; enzyme: diacylglycerol o-acyltransferase 1
DG(16:1(9Z)/18:2(9Z,12Z)/0:0) + Gamma-linolenoyl-CoA => TG(16:1(9Z)/18:2(9Z,12Z)/18:3(6Z,9Z,12Z)) + Coenzyme A; enzyme: diacylglycerol o-acyltransferase 1
DG(16:1(9Z)/18:2(9Z,12Z)/0:0) + Eicosanoyl-CoA => TG(16:1(9Z)/18:2(9Z,12Z)/20:0) + Coenzyme A; enzyme: diacylglycerol o-acyltransferase 1
DG(16:1(9Z)/18:2(9Z,12Z)/0:0) + Gondoyl-CoA => TG(16:1(9Z)/18:2(9Z,12Z)/20:1(11Z)) + Coenzyme A; enzyme: diacylglycerol o-acyltransferase 1
DG(16:1(9Z)/18:2(9Z,12Z)/0:0) + 5Z,8Z,11Z,14Z-eicosatetraenonyl-CoA => TG(16:1(9Z)/18:2(9Z,12Z)/20:4(5Z,8Z,11Z,14Z)) + Coenzyme A; enzyme: diacylglycerol o-acyltransferase 1
DG(16:1(9Z)/18:2(9Z,12Z)/0:0) + Erucoyl-CoA => TG(16:1(9Z)/18:2(9Z,12Z)/22:1(13Z)) + Coenzyme A; enzyme: diacylglycerol o-acyltransferase 1
DG(16:1(9Z)/18:2(9Z,12Z)/0:0) + Clupanodonyl CoA => TG(16:1(9Z)/18:2(9Z,12Z)/22:5(7Z,10Z,13Z,16Z,19Z)) + Coenzyme A; enzyme: diacylglycerol o-acyltransferase 1
DG(16:1(9Z)/18:3(6Z,9Z,12Z)/0:0) + Gamma-linolenoyl-CoA => TG(16:1(9Z)/18:3(6Z,9Z,12Z)/18:3(6Z,9Z,12Z)) + Coenzyme A; enzyme: diacylglycerol o-acyltransferase 1
DG(16:1(9Z)/18:3(6Z,9Z,12Z)/0:0) + Eicosanoyl-CoA => TG(16:1(9Z)/18:3(6Z,9Z,12Z)/20:0)[iso6] + Coenzyme A; enzyme: diacylglycerol o-acyltransferase 1
DG(16:1(9Z)/18:3(6Z,9Z,12Z)/0:0) + Gondoyl-CoA => TG(16:1(9Z)/18:3(6Z,9Z,12Z)/20:1(11Z))[iso6] + Coenzyme A; enzyme: diacylglycerol o-acyltransferase 1
DG(16:1(9Z)/18:3(6Z,9Z,12Z)/0:0) + 5Z,8Z,11Z,14Z-eicosatetraenonyl-CoA => TG(16:1(9Z)/18:3(6Z,9Z,12Z)/20:4(5Z,8Z,11Z,14Z)) + Coenzyme A; enzyme: diacylglycerol o-acyltransferase 1
DG(16:1(9Z)/18:3(6Z,9Z,12Z)/0:0) + Erucoyl-CoA => TG(16:1(9Z)/18:3(6Z,9Z,12Z)/22:1(13Z)) + Coenzyme A; enzyme: diacylglycerol o-acyltransferase 1
DG(16:1(9Z)/18:3(6Z,9Z,12Z)/0:0) + Clupanodonyl CoA => TG(16:1(9Z)/18:3(6Z,9Z,12Z)/22:5(7Z,10Z,13Z,16Z,19Z)) + Coenzyme A; enzyme: diacylglycerol o-acyltransferase 1
DG(16:1(9Z)/18:3(9Z,12Z,15Z)/0:0) + Eicosanoyl-CoA => TG(16:1(9Z)/18:3(9Z,12Z,15Z)/20:0)[iso6] + Coenzyme A; enzyme: diacylglycerol o-acyltransferase 1
DG(16:1(9Z)/18:3(9Z,12Z,15Z)/0:0) + Gondoyl-CoA => TG(16:1(9Z)/18:3(9Z,12Z,15Z)/20:1(11Z))[iso6] + Coenzyme A; enzyme: diacylglycerol o-acyltransferase 1
DG(16:1(9Z)/18:3(9Z,12Z,15Z)/0:0) + 5Z,8Z,11Z,14Z-eicosatetraenonyl-CoA => TG(16:1(9Z)/18:3(9Z,12Z,15Z)/20:4(5Z,8Z,11Z,14Z)) + Coenzyme A; enzyme: diacylglycerol o-acyltransferase 1
DG(16:1(9Z)/18:3(9Z,12Z,15Z)/0:0) + Erucoyl-CoA => TG(16:1(9Z)/18:3(9Z,12Z,15Z)/22:1(13Z)) + Coenzyme A; enzyme: diacylglycerol o-acyltransferase 1
DG(16:1(9Z)/18:3(9Z,12Z,15Z)/0:0) + Clupanodonyl CoA => TG(16:1(9Z)/18:3(9Z,12Z,15Z)/22:5(7Z,10Z,13Z,16Z,19Z)) + Coenzyme A; enzyme: diacylglycerol o-acyltransferase 1
DG(16:1(9Z)/18:4(6Z,9Z,12Z,15Z)/0:0) + Eicosanoyl-CoA => TG(16:1(9Z)/18:4(6Z,9Z,12Z,15Z)/20:0)[iso6] + Coenzyme A; enzyme: diacylglycerol o-acyltransferase 1
DG(16:1(9Z)/18:4(6Z,9Z,12Z,15Z)/0:0) + Gondoyl-CoA => TG(16:1(9Z)/18:4(6Z,9Z,12Z,15Z)/20:1(11Z))[iso6] + Coenzyme A; enzyme: diacylglycerol o-acyltransferase 1
DG(16:1(9Z)/18:4(6Z,9Z,12Z,15Z)/0:0) + 5Z,8Z,11Z,14Z-eicosatetraenonyl-CoA => TG(16:1(9Z)/18:4(6Z,9Z,12Z,15Z)/20:4(5Z,8Z,11Z,14Z)) + Coenzyme A; enzyme: diacylglycerol o-acyltransferase 1
DG(16:1(9Z)/18:4(6Z,9Z,12Z,15Z)/0:0) + Erucoyl-CoA => TG(16:1(9Z)/18:4(6Z,9Z,12Z,15Z)/22:1(13Z)) + Coenzyme A; enzyme: diacylglycerol o-acyltransferase 1
DG(16:1(9Z)/18:4(6Z,9Z,12Z,15Z)/0:0) + Clupanodonyl CoA => TG(16:1(9Z)/18:4(6Z,9Z,12Z,15Z)/22:5(7Z,10Z,13Z,16Z,19Z)) + Coenzyme A; enzyme: diacylglycerol o-acyltransferase 1
DG(16:1(9Z)/20:0/0:0) + Eicosanoyl-CoA => TG(16:1(9Z)/20:0/20:0) + Coenzyme A; enzyme: diacylglycerol o-acyltransferase 1
DG(16:1(9Z)/20:0/0:0) + Gondoyl-CoA => TG(16:1(9Z)/20:0/20:1(11Z)) + Coenzyme A; enzyme: diacylglycerol o-acyltransferase 1
DG(16:1(9Z)/20:0/0:0) + 5Z,8Z,11Z,14Z-eicosatetraenonyl-CoA => TG(16:1(9Z)/20:0/20:4(5Z,8Z,11Z,14Z)) + Coenzyme A; enzyme: diacylglycerol o-acyltransferase 1
DG(16:1(9Z)/20:0/0:0) + Erucoyl-CoA => TG(16:1(9Z)/20:0/22:1(13Z)) + Coenzyme A; enzyme: diacylglycerol o-acyltransferase 1
DG(16:1(9Z)/20:0/0:0) + Clupanodonyl CoA => TG(16:1(9Z)/20:0/22:5(7Z,10Z,13Z,16Z,19Z)) + Coenzyme A; enzyme: diacylglycerol o-acyltransferase 1
DG(16:1(9Z)/20:1(11Z)/0:0) + Gondoyl-CoA => TG(16:1(9Z)/20:1(11Z)/20:1(11Z)) + Coenzyme A; enzyme: diacylglycerol o-acyltransferase 1
DG(16:1(9Z)/20:1(11Z)/0:0) + 5Z,8Z,11Z,14Z-eicosatetraenonyl-CoA => TG(16:1(9Z)/20:1(11Z)/20:4(5Z,8Z,11Z,14Z)) + Coenzyme A; enzyme: diacylglycerol o-acyltransferase 1
DG(16:1(9Z)/20:1(11Z)/0:0) + Erucoyl-CoA => TG(16:1(9Z)/20:1(11Z)/22:1(13Z)) + Coenzyme A; enzyme: diacylglycerol o-acyltransferase 1
DG(16:1(9Z)/20:1(11Z)/0:0) + Clupanodonyl CoA => TG(16:1(9Z)/20:1(11Z)/22:5(7Z,10Z,13Z,16Z,19Z)) + Coenzyme A; enzyme: diacylglycerol o-acyltransferase 1
DG(16:1(9Z)/20:2(11Z,14Z)/0:0) + 5Z,8Z,11Z,14Z-eicosatetraenonyl-CoA => TG(16:1(9Z)/20:2n6/20:4(5Z,8Z,11Z,14Z)) + Coenzyme A; enzyme: diacylglycerol o-acyltransferase 1
DG(16:1(9Z)/20:2(11Z,14Z)/0:0) + Erucoyl-CoA => TG(16:1(9Z)/20:2n6/22:1(13Z)) + Coenzyme A; enzyme: diacylglycerol o-acyltransferase 1
DG(16:1(9Z)/20:2(11Z,14Z)/0:0) + Clupanodonyl CoA => TG(16:1(9Z)/20:2n6/22:5(7Z,10Z,13Z,16Z,19Z)) + Coenzyme A; enzyme: diacylglycerol o-acyltransferase 1
DG(16:1(9Z)/20:3(5Z,8Z,11Z)/0:0) + 5Z,8Z,11Z,14Z-eicosatetraenonyl-CoA => TG(16:1(9Z)/20:3(5Z,8Z,11Z)/20:4(5Z,8Z,11Z,14Z)) + Coenzyme A; enzyme: diacylglycerol o-acyltransferase 1
DG(16:1(9Z)/20:3(5Z,8Z,11Z)/0:0) + Erucoyl-CoA => TG(16:1(9Z)/20:3(5Z,8Z,11Z)/22:1(13Z)) + Coenzyme A; enzyme: diacylglycerol o-acyltransferase 1
DG(16:1(9Z)/20:3(5Z,8Z,11Z)/0:0) + Clupanodonyl CoA => TG(16:1(9Z)/20:3(5Z,8Z,11Z)/22:5(7Z,10Z,13Z,16Z,19Z)) + Coenzyme A; enzyme: diacylglycerol o-acyltransferase 1
DG(16:1(9Z)/20:3(8Z,11Z,14Z)/0:0) + 5Z,8Z,11Z,14Z-eicosatetraenonyl-CoA => TG(16:1(9Z)/20:3n6/20:4(5Z,8Z,11Z,14Z)) + Coenzyme A; enzyme: diacylglycerol o-acyltransferase 1
DG(16:1(9Z)/20:3(8Z,11Z,14Z)/0:0) + Erucoyl-CoA => TG(16:1(9Z)/20:3n6/22:1(13Z)) + Coenzyme A; enzyme: diacylglycerol o-acyltransferase 1
DG(16:1(9Z)/20:3(8Z,11Z,14Z)/0:0) + Clupanodonyl CoA => TG(16:1(9Z)/20:3n6/22:5(7Z,10Z,13Z,16Z,19Z)) + Coenzyme A; enzyme: diacylglycerol o-acyltransferase 1
DG(16:1(9Z)/20:4(5Z,8Z,11Z,14Z)/0:0) + 5Z,8Z,11Z,14Z-eicosatetraenonyl-CoA => TG(16:1(9Z)/20:4(5Z,8Z,11Z,14Z)/20:4(5Z,8Z,11Z,14Z)) + Coenzyme A; enzyme: diacylglycerol o-acyltransferase 1
DG(16:1(9Z)/20:4(5Z,8Z,11Z,14Z)/0:0) + Erucoyl-CoA => TG(16:1(9Z)/20:4(5Z,8Z,11Z,14Z)/22:1(13Z)) + Coenzyme A; enzyme: diacylglycerol o-acyltransferase 1
DG(16:1(9Z)/20:4(5Z,8Z,11Z,14Z)/0:0) + Clupanodonyl CoA => TG(16:1(9Z)/20:4(5Z,8Z,11Z,14Z)/22:5(7Z,10Z,13Z,16Z,19Z)) + Coenzyme A; enzyme: diacylglycerol o-acyltransferase 1
DG(16:1(9Z)/20:4(8Z,11Z,14Z,17Z)/0:0) + Erucoyl-CoA => TG(16:1(9Z)/20:4(8Z,11Z,14Z,17Z)/22:1(13Z)) + Coenzyme A; enzyme: diacylglycerol o-acyltransferase 1
DG(16:1(9Z)/20:4(8Z,11Z,14Z,17Z)/0:0) + Clupanodonyl CoA => TG(16:1(9Z)/20:4(8Z,11Z,14Z,17Z)/22:5(7Z,10Z,13Z,16Z,19Z)) + Coenzyme A; enzyme: diacylglycerol o-acyltransferase 1